aspartate 1-decarboxylase
Rhea reaction RHEA:19497 (part 1 of 2)

Enzyme classification: EC 4.1.1.11, aspartate 1-decarboxylase
Equation: L-aspartate + H(+) = beta-alanine + CO2
Left side:
- L-aspartate [L-aspartate(1−)]: CHEBI:29991; formula C4H6NO4, charge -1; SMILES [NH3+][C@@H](CC(=O)[O-])C(=O)[O-]
- H(+) [hydron]: CHEBI:15378; formula H, charge 1; SMILES [H+]
Right side:
- beta-alanine [β-alanine zwitterion]: CHEBI:57966; formula C3H7NO2, charge 0; SMILES [NH3+]CCC(=O)[O-]
- CO2 [carbon dioxide]: CHEBI:16526; formula CO2, charge 0; SMILES O=C=O
Reaction SMILES (left to right): [NH3+][C@@H](CC(=O)[O-])C(=O)[O-].[H+]>>[NH3+]CCC(=O)[O-].O=C=O
Status: approved, chemically balanced.
Gene Ontology function: GO:0004068 aspartate 1-decarboxylase activity
Cross-references: EcoCyc ASPDECARBOX-RXN; MetaCyc ASPDECARBOX-RXN; KEGG R00489

Enzymes curated in Swiss-Prot (452 proteins, 445 organisms):
- Aliivibrio fischeri (strain ATCC 700601 / ES114) (Vibrio fischeri): panP, Aspartate 1-decarboxylase (Q5E6F9; experimental; PMID:28446608)
- Escherichia coli (strain ATCC 9637 / CCM 2024 / DSM 1116 / LMG 11080 / NBRC 13500 / NCIMB 8666 / NRRL B-766 / W): panD, Aspartate 1-decarboxylase (P0C7I4; experimental; PMID:381298)
- Escherichia coli (strain K12): panD, Aspartate 1-decarboxylase (P0A790; experimental; PMID:6767707)
- Homo sapiens (Human): GADL1, Acidic amino acid decarboxylase GADL1 (Q6ZQY3; experimental; PMID:23038267); CSAD, Cysteine sulfinic acid decarboxylase (Q9Y600; by similarity)
- Methanocaldococcus jannaschii (strain ATCC 43067 / DSM 2661 / JAL-1 / JCM 10045 / NBRC 100440) (Methanococcus jannaschii): mfnA, L-tyrosine/L-aspartate decarboxylase (Q60358; experimental; PMID:24891443)
- Mus musculus (Mouse): Gadl1, Acidic amino acid decarboxylase GADL1 (Q80WP8; experimental; PMID:26327310); Csad, Cysteine sulfinic acid decarboxylase (Q9DBE0; experimental; PMID:26327310)
- Mycobacterium tuberculosis (strain ATCC 25618 / H37Rv): panD, Aspartate 1-decarboxylase (P9WIL3; experimental; PMID:12182836)
- Pyrococcus horikoshii (strain ATCC 700860 / DSM 12428 / JCM 9974 / NBRC 100139 / OT-3): mfnA, L-aspartate/L-glutamate decarboxylase (O58679; experimental; PMID:19129626)
- Thermococcus kodakarensis (strain ATCC BAA-918 / JCM 12380 / KOD1) (Pyrococcus kodakaraensis (strain KOD1)): mfnA, L-aspartate decarboxylase (Q5JJ82; experimental; PMID:24415726)
- Acaryochloris marina (strain MBIC 11017): panD, Aspartate 1-decarboxylase (B0C321; by sequence model)
- Acetivibrio thermocellus (strain ATCC 27405 / DSM 1237 / JCM 9322 / NBRC 103400 / NCIMB 10682 / NRRL B-4536 / VPI 7372) (Clostridium thermocellum): panD, Aspartate 1-decarboxylase (A3DDV5; by sequence model)
- Acidothermus cellulolyticus (strain ATCC 43068 / DSM 8971 / 11B): panD, Aspartate 1-decarboxylase (A0LRC6; by sequence model)
- Acidovorax ebreus (strain TPSY) (Diaphorobacter sp. (strain TPSY)): panD, Aspartate 1-decarboxylase (B9MEY1; by sequence model)
- Acidovorax sp. (strain JS42): panD, Aspartate 1-decarboxylase (A1WBI2; by sequence model)
- Acinetobacter baumannii (strain AB0057): panD, Aspartate 1-decarboxylase (B7I7B4; by sequence model)
- Acinetobacter baumannii (strain AB307-0294): panD, Aspartate 1-decarboxylase (B7GYR1; by sequence model)
- Acinetobacter baumannii (strain ACICU): panD, Aspartate 1-decarboxylase (B2HUM1; by sequence model)
- Acinetobacter baumannii (strain ATCC 17978 / DSM 105126 / CIP 53.77 / LMG 1025 / NCDC KC755 / 5377): panD, Aspartate 1-decarboxylase (A3M2W9; by sequence model)
- Acinetobacter baumannii (strain AYE): panD, Aspartate 1-decarboxylase (B0V8G1; by sequence model)
- Acinetobacter baumannii (strain SDF): panD, Aspartate 1-decarboxylase (B0VTX3; by sequence model)
- Acinetobacter baylyi (strain ATCC 33305 / BD413 / ADP1): panD, Aspartate 1-decarboxylase (Q6F8I6; by sequence model)
- Agathobacter rectalis (strain ATCC 33656 / DSM 3377 / JCM 17463 / KCTC 5835 / VPI 0990) (Eubacterium rectale): panD, Aspartate 1-decarboxylase (C4ZG24; by sequence model)
- Agrobacterium fabrum (strain C58 / ATCC 33970) (Agrobacterium tumefaciens (strain C58)): panD, Aspartate 1-decarboxylase (Q8U9Q9; by sequence model)
- Albidiferax ferrireducens (strain ATCC BAA-621 / DSM 15236 / T118) (Rhodoferax ferrireducens): panD, Aspartate 1-decarboxylase (Q21U10; by sequence model)
- Alcanivorax borkumensis (strain ATCC 700651 / DSM 11573 / NCIMB 13689 / SK2): panD, Aspartate 1-decarboxylase (Q0VSR5; by sequence model)
- Aliarcobacter butzleri (strain RM4018) (Arcobacter butzleri): panD, Aspartate 1-decarboxylase (A8ERX9; by sequence model)
- Alkalilimnicola ehrlichii (strain ATCC BAA-1101 / DSM 17681 / MLHE-1): panD, Aspartate 1-decarboxylase (Q0AB67; by sequence model)
- Anaeromyxobacter dehalogenans (strain 2CP-C): panD, Aspartate 1-decarboxylase (Q2IGV9; by sequence model)
- Anaeromyxobacter dehalogenans (strain ATCC BAA-258 / DSM 21875 / 2CP-1): panD, Aspartate 1-decarboxylase (B8JAL2; by sequence model)
- Anaeromyxobacter sp. (strain Fw109-5): panD, Aspartate 1-decarboxylase (A7H796; by sequence model)
- Anaeromyxobacter sp. (strain K): panD, Aspartate 1-decarboxylase (B4UHC8; by sequence model)
- Anoxybacillus flavithermus (strain DSM 21510 / WK1): panD, Aspartate 1-decarboxylase (B7GHT2; by sequence model)
- Aquifex aeolicus (strain VF5): panD, Aspartate 1-decarboxylase (O66773; by sequence model)
- Archaeoglobus fulgidus (strain ATCC 49558 / DSM 4304 / JCM 9628 / NBRC 100126 / VC-16): mfnA, Probable L-aspartate decarboxylase (O28275; by sequence model)
- Arthrobacter sp. (strain FB24): panD, Aspartate 1-decarboxylase (A0K1U2; by sequence model)
- Azotobacter vinelandii (strain DJ / ATCC BAA-1303): panD, Aspartate 1-decarboxylase (C1DFK0; by sequence model)
- Bacillus anthracis: panD, Aspartate 1-decarboxylase (Q81ST1; by sequence model)
- Bacillus anthracis (strain A0248): panD, Aspartate 1-decarboxylase (C3P5R1; by sequence model)
- Bacillus anthracis (strain CDC 684 / NRRL 3495): panD, Aspartate 1-decarboxylase (C3L8P8; by sequence model)
- Bacillus cereus (strain 03BB102): panD, Aspartate 1-decarboxylase (C1EN38; by sequence model)
- Bacillus cereus (strain AH187): panD, Aspartate 1-decarboxylase (B7HL55; by sequence model)
- Bacillus cereus (strain AH820): panD, Aspartate 1-decarboxylase (B7JHQ8; by sequence model)
- Bacillus cereus (strain ATCC 10987 / NRS 248): panD, Aspartate 1-decarboxylase (Q73AV2; by sequence model)
- Bacillus cereus (strain ATCC 14579 / DSM 31 / CCUG 7414 / JCM 2152 / NBRC 15305 / NCIMB 9373 / NCTC 2599 / NRRL B-3711): panD, Aspartate 1-decarboxylase (Q81FN5; by sequence model)
- Bacillus cereus (strain B4264): panD, Aspartate 1-decarboxylase (B7HHU5; by sequence model)
- Bacillus cereus (strain G9842): panD, Aspartate 1-decarboxylase (B7IPB9; by sequence model)
- Bacillus cereus (strain Q1): panD, Aspartate 1-decarboxylase (B9IVR3; by sequence model)
- Bacillus cereus (strain ZK / E33L): panD, Aspartate 1-decarboxylase (Q63DJ1; by sequence model)
- Bacillus cytotoxicus (strain DSM 22905 / CIP 110041 / 391-98 / NVH 391-98): panD, Aspartate 1-decarboxylase (A7GN78; by sequence model)
- Bacillus licheniformis (strain ATCC 14580 / DSM 13 / JCM 2505 / CCUG 7422 / NBRC 12200 / NCIMB 9375 / NCTC 10341 / NRRL NRS-1264 / Gibson 46): panD, Aspartate 1-decarboxylase (Q65I58; by sequence model)
- Bacillus mycoides (strain KBAB4) (Bacillus weihenstephanensis): panD, Aspartate 1-decarboxylase (A9VMF1; by sequence model)
- Bacillus pumilus (strain SAFR-032): panD, Aspartate 1-decarboxylase (A8FEH5; by sequence model)
- Bacillus subtilis (strain 168): panD, Aspartate 1-decarboxylase (P52999; by sequence model)
- Bacillus thuringiensis (strain Al Hakam): panD, Aspartate 1-decarboxylase (A0RBZ4; by sequence model)
- Bacillus thuringiensis subsp. konkukian (strain 97-27): panD, Aspartate 1-decarboxylase (Q6HL14; by sequence model)
- Bacillus velezensis (strain DSM 23117 / BGSC 10A6 / LMG 26770 / FZB42) (Bacillus amyloliquefaciens subsp. plantarum): panD, Aspartate 1-decarboxylase (A7Z5Z2; by sequence model)
- Bacteroides fragilis (strain ATCC 25285 / DSM 2151 / CCUG 4856 / JCM 11019 / LMG 10263 / NCTC 9343 / Onslow / VPI 2553 / EN-2): panD, Aspartate 1-decarboxylase (Q5LGS0; by sequence model)
- Bacteroides fragilis (strain YCH46): panD, Aspartate 1-decarboxylase (Q64XM2; by sequence model)
- Bacteroides thetaiotaomicron (strain ATCC 29148 / DSM 2079 / JCM 5827 / CCUG 10774 / NCTC 10582 / VPI-5482 / E50): panD, Aspartate 1-decarboxylase (Q89ZR7; by sequence model)
- Bdellovibrio bacteriovorus (strain ATCC 15356 / DSM 50701 / NCIMB 9529 / HD100): panD, Aspartate 1-decarboxylase (Q6MHH9; by sequence model)
- Beijerinckia indica subsp. indica (strain ATCC 9039 / DSM 1715 / NCIMB 8712): panD, Aspartate 1-decarboxylase (B2IEX5; by sequence model)
- Bordetella avium (strain 197N): panD, Aspartate 1-decarboxylase (Q2KY48; by sequence model)
- Bordetella bronchiseptica (strain ATCC BAA-588 / NCTC 13252 / RB50) (Alcaligenes bronchisepticus): panD, Aspartate 1-decarboxylase (Q7WHJ6; by sequence model)
- Bordetella parapertussis (strain 12822 / ATCC BAA-587 / NCTC 13253): panD, Aspartate 1-decarboxylase (Q7W972; by sequence model)
- Bordetella pertussis (strain Tohama I / ATCC BAA-589 / NCTC 13251): panD, Aspartate 1-decarboxylase (Q7VXF8; by sequence model)
- Bos taurus (Bovine): GADL1, Acidic amino acid decarboxylase GADL1 (A6QM00; by similarity)
- Bradyrhizobium diazoefficiens (strain JCM 10833 / BCRC 13528 / IAM 13628 / NBRC 14792 / USDA 110): panD, Aspartate 1-decarboxylase (Q9AMS6; by sequence model)
- Burkholderia ambifaria (strain ATCC BAA-244 / DSM 16087 / CCUG 44356 / LMG 19182 / AMMD) (Burkholderia cepacia (strain AMMD)): panD, Aspartate 1-decarboxylase (Q0BCS7; by sequence model)
- Burkholderia ambifaria (strain MC40-6): panD, Aspartate 1-decarboxylase (B1YUU0; by sequence model)
- Burkholderia cenocepacia (strain ATCC BAA-245 / DSM 16553 / LMG 16656 / NCTC 13227 / J2315 / CF5610) (Burkholderia cepacia (strain J2315)): panD, Aspartate 1-decarboxylase (B4E8E6; by sequence model)
- Burkholderia cenocepacia (strain HI2424): panD, Aspartate 1-decarboxylase (A0K9L6; by sequence model)
- Burkholderia lata (strain ATCC 17760 / DSM 23089 / LMG 22485 / NCIMB 9086 / R18194 / 383): panD, Aspartate 1-decarboxylase (Q39DU8; by sequence model)
- Burkholderia mallei (strain ATCC 23344): panD, Aspartate 1-decarboxylase (Q62LE8; by sequence model)
- Burkholderia mallei (strain NCTC 10229): panD, Aspartate 1-decarboxylase (A2SAE9; by sequence model)
- Burkholderia mallei (strain NCTC 10247): panD, Aspartate 1-decarboxylase (A3MLN3; by sequence model)
- Burkholderia mallei (strain SAVP1): panD, Aspartate 1-decarboxylase (A1V5W9; by sequence model)
- Burkholderia multivorans (strain ATCC 17616 / 249): panD, Aspartate 1-decarboxylase (A9AHJ2; by sequence model)
- Burkholderia orbicola (strain AU 1054): panD, Aspartate 1-decarboxylase (Q1BUH0; by sequence model)
- Burkholderia orbicola (strain MC0-3): panD, Aspartate 1-decarboxylase (B1JWS9; by sequence model)
- Burkholderia pseudomallei (strain 1106a): panD, Aspartate 1-decarboxylase (A3NSK7; by sequence model)
- Burkholderia pseudomallei (strain 1710b): panD, Aspartate 1-decarboxylase (Q3JUY9; by sequence model)
- Burkholderia pseudomallei (strain 668): panD, Aspartate 1-decarboxylase (A3N6X1; by sequence model)
- Burkholderia pseudomallei (strain K96243): panD, Aspartate 1-decarboxylase (Q63W98; by sequence model)
- Burkholderia thailandensis (strain ATCC 700388 / DSM 13276 / CCUG 48851 / CIP 106301 / E264): panD, Aspartate 1-decarboxylase (Q2T096; by sequence model)
- Burkholderia vietnamiensis (strain G4 / LMG 22486) (Burkholderia cepacia (strain R1808)): panD, Aspartate 1-decarboxylase (A4JGX2; by sequence model)
- Caldicellulosiruptor bescii (strain ATCC BAA-1888 / DSM 6725 / KCTC 15123 / Z-1320) (Anaerocellum thermophilum): panD, Aspartate 1-decarboxylase (B9ML76; by sequence model)
- Caldicellulosiruptor saccharolyticus (strain ATCC 43494 / DSM 8903 / Tp8T 6331): panD, Aspartate 1-decarboxylase (A4XMZ2; by sequence model)
- Campylobacter concisus (strain 13826): panD, Aspartate 1-decarboxylase (A7ZFX6; by sequence model)
- Campylobacter curvus (strain 525.92): panD, Aspartate 1-decarboxylase (A7H0Y2; by sequence model)
- Campylobacter fetus subsp. fetus (strain 82-40): panD, Aspartate 1-decarboxylase (A0RM41; by sequence model)
- Campylobacter hominis (strain ATCC BAA-381 / DSM 21671 / CCUG 45161 / LMG 19568 / NCTC 13146 / CH001A): panD, Aspartate 1-decarboxylase (A7HZW6; by sequence model)
- Campylobacter jejuni (strain RM1221): panD, Aspartate 1-decarboxylase (Q5HWH5; by sequence model)
- Campylobacter jejuni subsp. doylei (strain ATCC BAA-1458 / RM4099 / 269.97): panD, Aspartate 1-decarboxylase (A7H576; by sequence model)
- Campylobacter jejuni subsp. jejuni serotype O:2 (strain ATCC 700819 / NCTC 11168): panD, Aspartate 1-decarboxylase (Q9PIK3; by sequence model)
- Campylobacter jejuni subsp. jejuni serotype O:23/36 (strain 81-176): panD, Aspartate 1-decarboxylase (Q29W39; by sequence model)
- Campylobacter jejuni subsp. jejuni serotype O:6 (strain 81116 / NCTC 11828): panD, Aspartate 1-decarboxylase (A8FK85; by sequence model)
- Carboxydothermus hydrogenoformans (strain ATCC BAA-161 / DSM 6008 / Z-2901): panD, Aspartate 1-decarboxylase (Q3A9L2; by sequence model)
- Caulobacter sp. (strain K31): panD, Aspartate 1-decarboxylase (B0T725; by sequence model)
- Caulobacter vibrioides (strain ATCC 19089 / CIP 103742 / CB 15) (Caulobacter crescentus): panD, Aspartate 1-decarboxylase (Q9A602; by sequence model)
- Caulobacter vibrioides (strain NA1000 / CB15N) (Caulobacter crescentus): panD, Aspartate 1-decarboxylase (B8GYS2; by sequence model)
- Cellvibrio japonicus (strain Ueda107) (Pseudomonas fluorescens subsp. cellulosa): panD, Aspartate 1-decarboxylase (B3PCR4; by sequence model)
- Chlorobaculum parvum (strain DSM 263 / NCIMB 8327) (Chlorobium vibrioforme subsp. thiosulfatophilum): panD, Aspartate 1-decarboxylase (B3QQH1; by sequence model)
- Chlorobaculum tepidum (strain ATCC 49652 / DSM 12025 / NBRC 103806 / TLS) (Chlorobium tepidum): panD, Aspartate 1-decarboxylase (Q8KFS0; by sequence model)
- Chlorobium chlorochromatii (strain CaD3): panD, Aspartate 1-decarboxylase (Q3AQL9; by sequence model)
- Chlorobium limicola (strain DSM 245 / NBRC 103803 / 6330): panD, Aspartate 1-decarboxylase (B3EFC1; by sequence model)
- Chlorobium luteolum (strain DSM 273 / BCRC 81028 / 2530) (Pelodictyon luteolum): panD, Aspartate 1-decarboxylase (Q3B208; by sequence model)
- Chlorobium phaeobacteroides (strain BS1): panD, Aspartate 1-decarboxylase (B3ELP8; by sequence model)
- Chlorobium phaeobacteroides (strain DSM 266 / SMG 266 / 2430): panD, Aspartate 1-decarboxylase (A1BDG1; by sequence model)
- Chlorobium phaeovibrioides (strain DSM 265 / 1930) (Prosthecochloris vibrioformis (strain DSM 265)): panD, Aspartate 1-decarboxylase (A4SGF2; by sequence model)
- Chloroherpeton thalassium (strain ATCC 35110 / GB-78): panD, Aspartate 1-decarboxylase (B3QTQ3; by sequence model)
- Christiangramia forsetii (strain DSM 17595 / CGMCC 1.15422 / KT0803) (Gramella forsetii): panD, Aspartate 1-decarboxylase (A0M786; by sequence model)
- Chromobacterium violaceum (strain ATCC 12472 / DSM 30191 / JCM 1249 / CCUG 213 / NBRC 12614 / NCIMB 9131 / NCTC 9757 / MK): panD, Aspartate 1-decarboxylase (Q7NXI9; by sequence model)
- Chromohalobacter israelensis (strain ATCC BAA-138 / DSM 3043 / CIP 106854 / NCIMB 13768 / 1H11) (Chromohalobacter salexigens): panD, Aspartate 1-decarboxylase (Q1QSZ7; by sequence model)
- Citrifermentans bemidjiense (strain ATCC BAA-1014 / DSM 16622 / JCM 12645 / Bem) (Geobacter bemidjiensis): panD, Aspartate 1-decarboxylase (B5E844; by sequence model)
- Citrobacter koseri (strain ATCC BAA-895 / CDC 4225-83 / SGSC4696): panD, Aspartate 1-decarboxylase (A8ALF1; by sequence model)
- Clavibacter michiganensis subsp. michiganensis (strain NCPPB 382): panD, Aspartate 1-decarboxylase (A5CNC0; by sequence model)
- Clostridium acetobutylicum (strain ATCC 824 / DSM 792 / JCM 1419 / IAM 19013 / LMG 5710 / NBRC 13948 / NRRL B-527 / VKM B-1787 / 2291 / W): panD, Aspartate 1-decarboxylase (P58285; by sequence model)
- Clostridium beijerinckii (strain ATCC 51743 / NCIMB 8052) (Clostridium acetobutylicum): panD, Aspartate 1-decarboxylase (A6LWN4; by sequence model)
- Clostridium botulinum (strain 657 / Type Ba4): panD, Aspartate 1-decarboxylase (C3L033; by sequence model)
- Clostridium botulinum (strain ATCC 19397 / Type A): panD, Aspartate 1-decarboxylase (A7FR58; by sequence model)
- Clostridium botulinum (strain Alaska E43 / Type E3): panD, Aspartate 1-decarboxylase (B2V1M0; by sequence model)
- Clostridium botulinum (strain Langeland / NCTC 10281 / Type F): panD, Aspartate 1-decarboxylase (A7GAI4; by sequence model)
- Clostridium botulinum (strain Loch Maree / Type A3): panD, Aspartate 1-decarboxylase (B1KUY5; by sequence model)
- Clostridium botulinum (strain Okra / Type B1): panD, Aspartate 1-decarboxylase (B1IEL4; by sequence model)
- Clostridium kluyveri (strain ATCC 8527 / DSM 555 / NBRC 12016 / NCIMB 10680 / K1): panD, Aspartate 1-decarboxylase (A5N8N4; by sequence model)
- Clostridium kluyveri (strain NBRC 12016): panD, Aspartate 1-decarboxylase (B9E234; by sequence model)
- Clostridium novyi (strain NT): panD, Aspartate 1-decarboxylase (A0PXQ5; by sequence model)
- Coprothermobacter proteolyticus (strain ATCC 35245 / DSM 5265 / OCM 4 / BT): panD, Aspartate 1-decarboxylase (B5Y862; by sequence model)
- Corynebacterium efficiens (strain DSM 44549 / YS-314 / AJ 12310 / JCM 11189 / NBRC 100395): panD, Aspartate 1-decarboxylase (Q8FU86; by sequence model)
- Corynebacterium glutamicum (strain ATCC 13032 / DSM 20300 / JCM 1318 / BCRC 11384 / CCUG 27702 / LMG 3730 / NBRC 12168 / NCIMB 10025 / NRRL B-2784 / 534): panD, Aspartate 1-decarboxylase (Q9X4N0; by sequence model)
- Corynebacterium glutamicum (strain R): panD, Aspartate 1-decarboxylase (A4QAD0; by sequence model)
- Corynebacterium jeikeium (strain K411): panD, Aspartate 1-decarboxylase (Q4JXL3; by sequence model)
- Corynebacterium urealyticum (strain ATCC 43042 / DSM 7109): panD, Aspartate 1-decarboxylase (B1VHK2; by sequence model)
- Coxiella burnetii (strain RSA 493 / Nine Mile phase I): panD, Aspartate 1-decarboxylase (Q83EA4; by sequence model)
- Crocosphaera subtropica (strain ATCC 51142 / BH68) (Cyanothece sp. (strain ATCC 51142)): panD, Aspartate 1-decarboxylase (B1WSW1; by sequence model)
- Cronobacter sakazakii (strain ATCC BAA-894) (Enterobacter sakazakii): panD, Aspartate 1-decarboxylase (A7MGP8; by sequence model)
- Cupriavidus necator (strain ATCC 17699 / DSM 428 / KCTC 22496 / NCIMB 10442 / H16 / Stanier 337) (Ralstonia eutropha): panD, Aspartate 1-decarboxylase (Q9ZHI5; by sequence model)
- Cupriavidus taiwanensis (strain DSM 17343 / BCRC 17206 / CCUG 44338 / CIP 107171 / LMG 19424 / R1) (Ralstonia taiwanensis (strain LMG 19424)): panD, Aspartate 1-decarboxylase (B3R6Q3; by sequence model)
- Cytophaga hutchinsonii (strain ATCC 33406 / DSM 1761 / CIP 103989 / NBRC 15051 / NCIMB 9469 / D465): panD, Aspartate 1-decarboxylase (Q11NE7; by sequence model)
- Dechloromonas aromatica (strain RCB): panD, Aspartate 1-decarboxylase (Q47B64; by sequence model)
- Dehalococcoides mccartyi (strain ATCC BAA-2266 / KCTC 15142 / 195) (Dehalococcoides ethenogenes (strain 195)): panD, Aspartate 1-decarboxylase (Q3Z8B5; by sequence model)
- Dehalococcoides mccartyi (strain CBDB1): panD, Aspartate 1-decarboxylase (Q3ZXG1; by sequence model)
- Deinococcus deserti (strain DSM 17065 / CIP 109153 / LMG 22923 / VCD115): panD, Aspartate 1-decarboxylase (C1D1G6; by sequence model)
- Deinococcus geothermalis (strain DSM 11300 / CIP 105573 / AG-3a): panD, Aspartate 1-decarboxylase (Q1IYG7; by sequence model)
- Deinococcus radiodurans (strain ATCC 13939 / DSM 20539 / JCM 16871 / CCUG 27074 / LMG 4051 / NBRC 15346 / NCIMB 9279 / VKM B-1422 / R1): panD, Aspartate 1-decarboxylase (Q9RWF1; by sequence model)
- Delftia acidovorans (strain DSM 14801 / SPH-1): panD, Aspartate 1-decarboxylase (A9BV13; by sequence model)
- Desulfitobacterium hafniense (strain DSM 10664 / DCB-2): panD, Aspartate 1-decarboxylase (B8FZE1; by sequence model)
- Desulfitobacterium hafniense (strain Y51): panD, Aspartate 1-decarboxylase (Q251P1; by sequence model)
- Desulforudis audaxviator (strain MP104C): panD, Aspartate 1-decarboxylase (B1I1N9; by sequence model)
- Desulfotalea psychrophila (strain LSv54 / DSM 12343): panD, Aspartate 1-decarboxylase (Q6ALV4; by sequence model)
- Desulfovibrio desulfuricans (strain ATCC 27774 / DSM 6949 / MB): panD, Aspartate 1-decarboxylase (B8IZG2; by sequence model)
- Edwardsiella ictaluri (strain 93-146): panD, Aspartate 1-decarboxylase (C5B9K4; by sequence model)
- Enterobacter sp. (strain 638): panD, Aspartate 1-decarboxylase (A4W6N6; by sequence model)
- Enterococcus faecalis (strain ATCC 700802 / V583): panD, Aspartate 1-decarboxylase (Q833S7; by sequence model)
- Erwinia tasmaniensis (strain DSM 17950 / CFBP 7177 / CIP 109463 / NCPPB 4357 / Et1/99): panD, Aspartate 1-decarboxylase (B2VD17; by sequence model)
- Escherichia coli (strain 55989 / EAEC): panD, Aspartate 1-decarboxylase (B7LGJ3; by sequence model)
- Escherichia coli (strain ATCC 8739 / DSM 1576 / NBRC 3972 / NCIMB 8545 / WDCM 00012 / Crooks): panD, Aspartate 1-decarboxylase (B1IQK9; by sequence model)
- Escherichia coli (strain K12 / DH10B): panD, Aspartate 1-decarboxylase (B1XCA6; by sequence model)
- Escherichia coli (strain K12 / MC4100 / BW2952): panD, Aspartate 1-decarboxylase (C4ZRM4; by sequence model)
- Escherichia coli (strain SE11): panD, Aspartate 1-decarboxylase (B6HZA6; by sequence model)
- Escherichia coli (strain SMS-3-5 / SECEC): panD, Aspartate 1-decarboxylase (B1LGT2; by sequence model)
- Escherichia coli (strain UTI89 / UPEC): panD, Aspartate 1-decarboxylase (Q1RG60; by sequence model)
- Escherichia coli O127:H6 (strain E2348/69 / EPEC): panD, Aspartate 1-decarboxylase (B7UIH9; by sequence model)
- Escherichia coli O139:H28 (strain E24377A / ETEC): panD, Aspartate 1-decarboxylase (A7ZHM0; by sequence model)
- Escherichia coli O157:H7: panD, Aspartate 1-decarboxylase (P0A792; by sequence model)
- Escherichia coli O157:H7 (strain EC4115 / EHEC): panD, Aspartate 1-decarboxylase (B5YZG7; by sequence model)
- Escherichia coli O17:K52:H18 (strain UMN026 / ExPEC): panD, Aspartate 1-decarboxylase (B7N801; by sequence model)
- Escherichia coli O1:K1 / APEC: panD, Aspartate 1-decarboxylase (A1A7H7; by sequence model)
- Escherichia coli O45:K1 (strain S88 / ExPEC): panD, Aspartate 1-decarboxylase (B7MBB4; by sequence model)
- Escherichia coli O6:H1 (strain CFT073 / ATCC 700928 / UPEC): panD, Aspartate 1-decarboxylase (P0A791; by sequence model)
- Escherichia coli O6:K15:H31 (strain 536 / UPEC): panD, Aspartate 1-decarboxylase (Q0TLK2; by sequence model)
- Escherichia coli O7:K1 (strain IAI39 / ExPEC): panD, Aspartate 1-decarboxylase (B7NI91; by sequence model)
- Escherichia coli O8 (strain IAI1): panD, Aspartate 1-decarboxylase (B7M172; by sequence model)
- Escherichia coli O81 (strain ED1a): panD, Aspartate 1-decarboxylase (B7MNZ3; by sequence model)
- Escherichia coli O9:H4 (strain HS): panD, Aspartate 1-decarboxylase (A7ZW80; by sequence model)
- Escherichia fergusonii (strain ATCC 35469 / DSM 13698 / CCUG 18766 / IAM 14443 / JCM 21226 / LMG 7866 / NBRC 102419 / NCTC 12128 / CDC 0568-73): panD, Aspartate 1-decarboxylase (B7LW38; by sequence model)
- Exiguobacterium artemiae (strain DSM 17290 / CCUG 55495 / CIP 109462 / JCM 13490 / 255-15) (Exiguobacterium sibiricum): panD, Aspartate 1-decarboxylase (B1YHQ7; by sequence model)
- Exiguobacterium sp. (strain ATCC BAA-1283 / AT1b): panD, Aspartate 1-decarboxylase (C4L6Q2; by sequence model)
- Fervidobacterium nodosum (strain ATCC 35602 / DSM 5306 / Rt17-B1): panD, Aspartate 1-decarboxylase (A7HLE9; by sequence model)
- Flavobacterium psychrophilum (strain ATCC 49511 / DSM 21280 / CIP 103535 / JIP02/86): panD, Aspartate 1-decarboxylase (A6GVV2; by sequence model)
- Francisella tularensis subsp. holarctica (strain LVS): panD, Aspartate 1-decarboxylase (Q2A4C8; by sequence model)
- Francisella tularensis subsp. holarctica (strain OSU18): panD, Aspartate 1-decarboxylase (Q0BMQ7; by sequence model)
- Francisella tularensis subsp. novicida (strain ATCC 15482 / CCUG 33449 / U112): panD, Aspartate 1-decarboxylase (A0Q7L4; by sequence model)
- Francisella tularensis subsp. tularensis (strain FSC 198): panD, Aspartate 1-decarboxylase (Q14GK9; by sequence model)
- Francisella tularensis subsp. tularensis (strain SCHU S4 / Schu 4): panD, Aspartate 1-decarboxylase (Q5NF56; by sequence model)
- Francisella tularensis subsp. tularensis (strain WY96-3418): panD, Aspartate 1-decarboxylase (A4IWW4; by sequence model)
- Frankia alni (strain DSM 45986 / CECT 9034 / ACN14a): panD, Aspartate 1-decarboxylase (Q0RB93; by sequence model)
- Frankia casuarinae (strain DSM 45818 / CECT 9043 / HFP020203 / CcI3): panD2, Aspartate 1-decarboxylase 2 (Q2J4S0; by sequence model); panD1, Aspartate 1-decarboxylase 1 (Q2JE00; by sequence model)
- Geobacillus kaustophilus (strain HTA426): panD, Aspartate 1-decarboxylase (Q5KXX4; by sequence model)
- Geobacillus sp. (strain WCH70): panD, Aspartate 1-decarboxylase (C5D3B1; by sequence model)
- Geobacillus thermodenitrificans (strain NG80-2): panD, Aspartate 1-decarboxylase (A4IQ59; by sequence model)
- Geobacter sp. (strain M21): panD, Aspartate 1-decarboxylase (C6E3N6; by sequence model)
- Geotalea uraniireducens (strain Rf4) (Geobacter uraniireducens): panD, Aspartate 1-decarboxylase (A5G3A2; by sequence model)
- Gloeobacter violaceus (strain ATCC 29082 / PCC 7421): panD1, Aspartate 1-decarboxylase 1 (Q7NCY1; by sequence model); panD2, Aspartate 1-decarboxylase 2 (Q7NDK7; by sequence model)
- Gloeothece citriformis (strain PCC 7424) (Cyanothece sp. (strain PCC 7424)): panD, Aspartate 1-decarboxylase (B7K6Z1; by sequence model)
- Halalkalibacterium halodurans (strain ATCC BAA-125 / DSM 18197 / FERM 7344 / JCM 9153 / C-125) (Bacillus halodurans): panD, Aspartate 1-decarboxylase (Q9KC85; by sequence model)
- Haloarcula marismortui (strain ATCC 43049 / DSM 3752 / JCM 8966 / VKM B-1809) (Halobacterium marismortui): mfnA, Probable L-aspartate decarboxylase (Q5V1B4; by sequence model)
- Halobacterium salinarum (strain ATCC 29341 / DSM 671 / R1): mfnA, Probable L-aspartate decarboxylase (B0R349; by sequence model)
- Halobacterium salinarum (strain ATCC 700922 / JCM 11081 / NRC-1) (Halobacterium halobium): mfnA, Probable L-aspartate decarboxylase (Q9HSA3; by sequence model)
- Haloquadratum walsbyi (strain DSM 16790 / HBSQ001): panD, Aspartate 1-decarboxylase (Q18HQ3; by sequence model)
- Halorhodospira halophila (strain DSM 244 / SL1) (Ectothiorhodospira halophila (strain DSM 244 / SL1)): panD, Aspartate 1-decarboxylase (A1WUU3; by sequence model)
- Helicobacter acinonychis (strain Sheeba): panD, Aspartate 1-decarboxylase (Q17ZL6; by sequence model)
- Helicobacter hepaticus (strain ATCC 51449 / 3B1): panD, Aspartate 1-decarboxylase (Q7VJB2; by sequence model)
- Helicobacter pylori (strain ATCC 700392 / 26695) (Campylobacter pylori): panD, Aspartate 1-decarboxylase (P56065; by sequence model)
- Helicobacter pylori (strain HPAG1): panD, Aspartate 1-decarboxylase (Q1CVC3; by sequence model)
- Helicobacter pylori (strain J99 / ATCC 700824) (Campylobacter pylori J99): panD, Aspartate 1-decarboxylase (Q9ZN30; by sequence model)
- Helicobacter pylori (strain P12): panD, Aspartate 1-decarboxylase (B6JPC9; by sequence model)
- Helicobacter pylori (strain Shi470): panD, Aspartate 1-decarboxylase (B2UW36; by sequence model)
- Heliobacterium modesticaldum (strain ATCC 51547 / Ice1): panD, Aspartate 1-decarboxylase (B0TBP6; by sequence model)
- Herminiimonas arsenicoxydans: panD, Aspartate 1-decarboxylase (A4G215; by sequence model)
- Herpetosiphon aurantiacus (strain ATCC 23779 / DSM 785 / 114-95): panD, Aspartate 1-decarboxylase (A9AUB8; by sequence model)
- Hydrogenobaculum sp. (strain Y04AAS1): panD, Aspartate 1-decarboxylase (B4U8K0; by sequence model)
- Hydrogenovibrio crunogenus (strain DSM 25203 / XCL-2) (Thiomicrospira crunogena): panD, Aspartate 1-decarboxylase (Q31FF9; by sequence model)
- Hyphomonas neptunium (strain ATCC 15444): panD, Aspartate 1-decarboxylase (Q0C2E7; by sequence model)
- Kocuria rhizophila (strain ATCC 9341 / DSM 348 / NBRC 103217 / DC2201): panD, Aspartate 1-decarboxylase (B2GGA2; by sequence model)
- Kosmotoga olearia (strain ATCC BAA-1733 / DSM 21960 / TBF 19.5.1): panD, Aspartate 1-decarboxylase (C5CEQ3; by sequence model)
- Lactiplantibacillus plantarum (strain ATCC BAA-793 / NCIMB 8826 / WCFS1) (Lactobacillus plantarum): panD, Aspartate 1-decarboxylase (Q88Z02; by sequence model)
- Laribacter hongkongensis (strain HLHK9): panD, Aspartate 1-decarboxylase (C1D7F0; by sequence model)
- Legionella pneumophila (strain Lens): panD, Aspartate 1-decarboxylase (Q5WSM2; by sequence model)
- Legionella pneumophila (strain Paris): panD, Aspartate 1-decarboxylase (Q5X0V0; by sequence model)
- Legionella pneumophila subsp. pneumophila (strain Philadelphia 1 / ATCC 33152 / DSM 7513): panD, Aspartate 1-decarboxylase (Q5ZRF3; by sequence model)
- Leptospira biflexa serovar Patoc (strain Patoc 1 / ATCC 23582 / Paris): panD, Aspartate 1-decarboxylase (B0STF1; by sequence model)
- Leptospira biflexa serovar Patoc (strain Patoc 1 / Ames): panD, Aspartate 1-decarboxylase (B0SBX0; by sequence model)
